Novel targets for the treatment of autosomal dominant polycystic kidney disease
Novel targets for the treatment of autosomal dominant polycystic kidney disease. Franck A Belibi, et al. Expert Opin Investig Drugs. ;19(3):315-328. PMC2861144, F1

Potential targets for inhibition are depicted in light gray boxes. Potential inhibitors are depicted in clear boxes. The cAMP pathway promotes cell proliferation and fluid secretion in PKD. cAMP leads to fluid secretion via the CFTR. cAMP results in activation of the ERK-MAPK pathway leading to cell proliferation. cAMP accumulation is promoted by mechanisms of dysregulation of PC1 or PC2, as well as inhibition of Ca2+-dependent phosphodiesterase (PDE). Caffeine inhibits PDE, which normally degrades cAMP. Thus, caffeine results in an increase in cAMP. cAMP signaling also requires PKA, Src and Ras. Src is known to activate Ras. Activation of tyrosine kinase receptors also contributes to the stimulation of MAPK-ERK signaling with consequent cell proliferation. Potential therapeutic targets are the vasopressin V2 receptor, tyrosine kinases, MEK and c-Src. The PI3K-Akt pathway plays a major role in mTOR signaling (see ); mTOR inhibitors bind to FKBP, which subsequently inhibits mTOR. There is evidence for activation of the mTOR pathway in ADPKD. The RAAS (see ) is activated by a drop in renal perfusion that stimulates the JGA to make renin. ACE inhibitors block the conversion of angiotensin I to angiotensin II. Renin inhibitors directly block renin production by the JGA. Angiotensin receptor blockers block the ATIIR. There is evidence for activation of the RAAS in ADPKD patients.ACE: Angiotensin-converting enzyme; AGT1: Angiotensin 1; ARB: Angiotensin receptor blocker; ATIIR: Angiotensin II receptor; Ca2+: Intracellular calcium; cAMP: Cyclic adenosine monophosphate; CDK: Cyclin-dependent kinase; CFTR: Cystic fibrosis transmembrane conductance regulator; EGF: Epidermal growth factor; ERK: Extracellular signal-regulated kinase; FKBP: FK506 binding protein; Gi,Gs: G protein; HMG-CoAR: 3-hydroxy-3-methyl-glutaryl-CoA reductase; IGF: Insulin-like growth factor; JGA: Juxtaglomerular apparatus; MAPK: Mitogen–activated protein kinase; MEK: Maperk kinase; mTOR: Mammalian target of rapamycin; PI3K: Phosphoinositide 3-kinase; PC1: Polycystin1; PC2: Polycystin2; PDE: Phosphodiesterase; PKA: Protein kinase A; Rheb: Ras homolog enriched in brain; Src: Sarcoma; SSTR: Somatostatin receptor; TKI: Tyrosine kinase inhibitor; TNF: Tumor necrosis factor; V2R: Vasopressin v2 receptor; VEGF: Vascular endothelial growth factor.

Possible Homo sapiens genes, matched automatically to the figure's text: IGF1, EGF, SRC, CFTR, MYC, JUN, TSC1, TSC2, MTOR, RHEB, ACE
Possible Mus musculus genes, matched automatically to the figure's text: Igf1, Egf, gs, Gs, ras, Src, Cftr, Myc, Jun, Tsc1, Tsc2, Mtor, Rheb, Ace
